Text mining of the figure suggests these Homo sapiens genes: PIN1, PIN4, LAX1, TERF1, DBNL

Caption: Schematic diagram of auxin fluxes and potential sites of auxin perception in the plant cell. The pH at the outer side of the PM is maintained at approximately 5.5 by the H+-ATPase activity of the PM (orange). As a consequence, a proportion of auxin (IAA) molecules in the apoplast remain protonated and can enter the cell via diffusion (wavy arrows). Auxin also enters cells through the action of specific uptake carriers of the AUX/LAX family (red). In the relatively higher pH of the cytoplasm, auxin molecules are deprotonated. The resulting ions cannot pass across the PM by diffusion and, instead, must be transported by efflux carriers including the PIN auxin transporters (green) and the MULTIDRUG RESISTANCE/P-GLYCOPROTEIN ABCB transporters (light blue). The coordinated polar localization of the auxin-efflux carriers from the long PIN subfamily at the PM determines the directionality of the auxin flow within the tissue. The long PIN proteins undergo constitutive endocytic recycling, which allows dynamic changes of PIN polarity by a transcytotic mechanism. PIN5, a member of the short PIN subfamily, is found at the membranes of the ER and leads to compartmentalization of auxin into the lumen of the ER. A number of auxin metabolic enzymes are also found in the lumen of the ER, and auxin metabolic profiling suggests that auxin entering the ER through PIN5-mediated transport rapidly undergoes metabolic conversion. The presumptive auxin receptor ABP1 (blue) is present both in the ER and in the apoplast. The receptor for the transcriptional auxin response pathway, TIR1 (light blue), is found in the nucleus. The different localizations of the long and short subfamilies of PIN efflux carriers, together with the spatial separation of the auxin receptors and localization of metabolic enzymes, implies that auxin signaling and metabolism, as well as auxin molecules themselves, are compartmentalized within the plant cell. Adapted from .
Paper: Endoplasmic Reticulum: The Rising Compartment in Auxin Biology. Jiří Friml, et al. Plant Physiol. 2010 Oct;154(2):458-462. PMC2948984, F1
Pathway figure: Schematic diagram of auxin fluxes and potential sites of auxin perception in the plant cell
